Compound: UDPMurNAc(oyl-L-Ala-D-gamma-Glu-L-Lys-D-Ala-D-Ala)
KEGG compound C04702
Also called: UDP-N-acetylmuramoyl-L-alanyl-gamma-D-glutamyl-L-lysyl-D-alanyl-D-alanine; UDP-N-acetylmuramoyl-L-alanyl-D-glutamyl-L-lysyl-D-alanyl-D-alanine

[Properties]
- Formula: C40H65N9O26P2
- Exact mass: 1149.3516
- Mol weight: 1149.94

[Reactions]
- ATP + UDP-N-acetylmuramoyl-L-alanyl-gamma-D-glutamyl-L-lysine + D-Alanyl-D-alanine <=> ADP + Orthophosphate + UDPMurNAc(oyl-L-Ala-D-gamma-Glu-L-Lys-D-Ala-D-Ala) (R04573, EC 6.3.2.10)
- UDPMurNAc(oyl-L-Ala-D-gamma-Glu-L-Lys-D-Ala-D-Ala) + H2O <=> UDP-N-acetylmuramoyl-L-alanyl-D-glutamyl-L-lysyl-D-alanine + D-Alanine (R04611, EC 3.4.17.8)
- UDPMurNAc(oyl-L-Ala-D-gamma-Glu-L-Lys-D-Ala-D-Ala) + L-Alanyl-tRNA <=> UDP-N-acetylmuramoyl-L-alanyl-gamma-D-glutamyl-N6-(L-alanyl)-L-lysyl-D-alanyl-D-alanine + tRNA(Ala) (R04613, EC 2.3.2.10)
- UDPMurNAc(oyl-L-Ala-D-gamma-Glu-L-Lys-D-Ala-D-Ala) + di-trans,poly-cis-Undecaprenyl phosphate <=> UMP + MurAc(oyl-L-Ala-D-gamma-Glu-L-Lys-D-Ala-D-Ala)-diphospho-undecaprenol (R05629, EC 2.7.8.13)

[Pathways]
- Peptidoglycan biosynthesis (map00550)
- Metabolic pathways (map01100)
- beta-Lactam resistance (map01501)
- Vancomycin resistance (map01502)

[Cross-references]
- PubChem: 7277
- ChEBI: 70768
- J-GLOBAL: J2.755.974C J956.512D
